Relations of Homo sapiens RYR1 in Comparative Toxicogenomics Database, through Pathway Commons
Gene-to-gene relations here were derived automatically, often by joining two papers through a shared chemical. They need not mean that one gene acts on the other.

RYR1 catalyses a step that precedes the step catalysed by PTH [PMID 15891005, 16372898, 18719443]; VDR [PMID 15883634, 16048257, 16372898, 18719443].
RYR1 changes the state of ALG2 [PMID 16372898, 18719443, 18997320, 19191329]; ALOX5 [PMID 7577949, 16372898, 18719443, 19191329]; ALPP [PMID 16372898, 16815919, 18719443, 19191329]; ANXA5 [PMID 11578147, 16076491, 16372898, 18719443, 19191329]; AOC1 [PMID 12072962, 16372898, 18719443, 19191329]; BID [PMID 16372898, 18719443, 19191329, 19284563]; CALM1 [PMID 2298749, 2321095, 2536303, 6122609, 7407067, 7525588 and 28 more]; CAPN1 [PMID 16372898, 18719443, 19191329, 31398423]; CASR [PMID 16372898, 18719443, 19191329]; CDK5R1 [PMID 16372898, 18242949, 18719443, 19191329]; CP [PMID 16372898, 17242517, 18719443, 19191329]; F8 [PMID 11513607, 16372898, 18719443, 19191329]; GABBR1 [PMID 15627515, 16372898, 18719443, 19191329]; GABBR2 [PMID 15627515, 16372898, 18719443, 19191329]; GAST [PMID 9277405, 16372898, 18719443, 19191329]; IL1B [PMID 16372898, 18719443, 19191329, 21320518]; IL2 [PMID 16372898, 18719443, 19191329, 21320518]; ITGB1BP2 [PMID 16372898, 18719443, 19191329, 23184943]; ITIH1 [PMID 16372898, 16768462, 18719443, 19191329]; ITIH2 [PMID 16372898, 16768462, 18719443, 19191329]; MARCO [PMID 16372898, 18719443, 18836211, 19191329]; MGP [PMID 16372898, 18369157, 18719443, 19191329]; MMP2 [PMID 16372898, 18719443, 19191329, 22314268]; MMP9 [PMID 16372898, 18719443, 19191329, 22314268]; OCLN [PMID 11054866, 16372898, 18719443, 19191329].
RYR1 changes the state of PCDH19 [PMID 16372898, 18469813, 18719443, 19191329]; PRL [PMID 6197504, 16372898, 18719443, 19191329]; PRLR [PMID 6197504, 16372898, 18719443, 19191329]; PTK2 [PMID 10640419, 11054866, 16372898, 18719443, 19191329, 29803841]; S100A13 [PMID 16372898, 16766622, 18719443, 19191329]; S100A2 [PMID 16372898, 17239974, 18719443, 19191329]; S100A8 [PMID 16372898, 17050004, 18719443, 19191329]; S100A9 [PMID 16372898, 17050004, 18719443, 19191329]; SOD1 [PMID 16372898, 18719443, 19191329]; SUGT1 [PMID 16372898, 18719443, 19191329, 23184943]; TJP1 [PMID 11054866, 16372898, 18719443, 19191329]; TNFAIP6 [PMID 16372898, 16768462, 18719443, 19191329]; TNNC1 [PMID 2298749, 2321095, 2536303, 7588753, 8809036, 9395096 and 15 more]; UMOD [PMID 16372898, 18719443, 19191329, 35263610]; WNT5A [PMID 16372898, 18719443, 19191329, 24658506].
RYR1 controls expression of IL10.
RYR1 controls production of Ca ++ [PMID 16372898, 19191329].
RYR1 has its state changed by ADRA1A [PMID 15381065, 15628869, 20030735]; ADRA1B [PMID 15381065, 15628869, 20030735]; ADRA1D [PMID 15381065, 15628869, 20030735]; ADRA2A [PMID 15381065, 15628869, 20030735]; ADRA2B [PMID 15381065, 15628869, 20030735]; ADRA2C [PMID 15381065, 15628869, 20030735]; AGT [PMID 15381065, 15628869, 18331727]; AKT1 [PMID 15381065, 15628869, 16094411]; ATP2B1 [PMID 15381065, 15628869, 16452157]; ATP2B4 [PMID 15381065, 15628869, 16452157]; BDKRB1 [PMID 15381065, 15628869]; BDKRB2 [PMID 15363968, 15381065, 15628869, 17571167, 18054572]; C5 [PMID 15381065, 15628869, 19284563, 19346296]; CASR [PMID 15381065, 15628869, 17041782, 19781536, 21562303]; CAV3 [PMID 15381065, 15628869, 21294223]; CCL11 [PMID 10984371, 15381065, 15628869]; CCL13 [PMID 10984371, 15381065, 15628869]; CCL2 [PMID 10984371, 15381065, 15628869, 16771778]; CCL5 [PMID 10984371, 15381065, 15628869]; CCL7 [PMID 10984371, 15381065, 15628869]; CCR10 [PMID 12055238, 15381065, 15628869]; CCR4 [PMID 12055238, 15381065, 15628869]; CCR8 [PMID 12055238, 15381065, 15628869]; CCR9 [PMID 12055238, 15381065, 15628869]; CD28 [PMID 14607919, 15381065, 15628869].
RYR1 has its state changed by CHRM1 [PMID 12456425, 15381065, 15628869]; CHRNA7 [PMID 15381065, 15628869, 21051662, 21715663]; CHRNB2 [PMID 15381065, 15628869, 21715663]; CXCL10 [PMID 15381065, 15628869, 25833952]; CXCL12 [PMID 10984371, 11872090, 15381065, 15628869]; CXCL2 [PMID 15381065, 15628869, 25833952]; CXCL5 [PMID 15381065, 15628869, 25833952]; CXCL8 [PMID 10984371, 11298490, 15381065, 15628869, 15748943]; CXCL9 [PMID 12517959, 15381065, 15628869, 25833952]; CXCR1 [PMID 11298490, 12055238, 15381065, 15628869]; CXCR2 [PMID 11298490, 15381065, 15628869, 25833952]; CXCR3 [PMID 12055238, 12517959, 15381065, 15628869, 25833952]; CXCR4 [PMID 12055238, 15381065, 15628869]; CXCR5 [PMID 12055238, 15381065, 15628869]; CYP2E1 [PMID 15381065, 15628869, 19028543]; CYSLTR1 [PMID 8014876, 9934474, 10391245, 10462554, 10509933, 11093801 and 7 more]; CYSLTR2 [PMID 11093801, 15381065, 15628869]; EDN1 [PMID 15381065, 15628869, 19429182]; EGF [PMID 11527950, 15381065, 15628869]; F2 [PMID 2125206, 15381065, 15628869, 22244921]; F2RL1 [PMID 15381065, 15628869, 16793902, 17571167]; F2RL3 [PMID 15381065, 15628869, 16702038]; GPBAR1 [PMID 15381065, 15628869, 23022524]; HCAR3 [PMID 15381065, 15628869, 19237584]; HRH1 [PMID 2419744, 11238657, 15381065, 15628869, 19443731, 32061592].
RYR1 has its state changed by HRH4 [PMID 11181941, 15381065, 15628869, 17507084]; IFNG [PMID 15381065, 15628869, 23747339, 26609140]; IL1B [PMID 15381065, 15628869, 23747339]; ITPR1 [PMID 15381065, 15628869, 17241155]; KCNN4 [PMID 14985237, 15381065, 15628869]; KDR [PMID 15381065, 15628869]; KNG1 [PMID 10535458, 15363968, 15381065, 15628869, 18054572]; OR1D2 [PMID 15381065, 15628869, 21454470]; P2RX3 [PMID 12694404, 15381065, 15628869]; P2RX7 [PMID 15381065, 15628869]; P2RY1 [PMID 12694404, 15381065, 15628869]; P2RY2 [PMID 15381065, 15628869]; P2RY4 [PMID 12694404, 15381065, 15628869]; PAFAH1B1 [PMID 15001556, 15381065, 15628869]; PDGFB [PMID 15381065, 15628869, 19576918]; PKD1 [PMID 15001556, 15381065, 15628869]; PKD2 [PMID 15001556, 15381065, 15628869]; PLA2G1B [PMID 15381065, 15528384, 15628869]; PON2 [PMID 15381065, 15628869, 16141008]; PRKCE [PMID 15381065, 15628869, 16793902]; PRKD1 [PMID 15381065, 15471852, 15628869]; PTGDR2 [PMID 15381065, 15628869, 16256979]; PTGIR [PMID 15381065, 15628869]; PTH [PMID 15381065, 15628869, 16094769]; SCT [PMID 1220513, 15381065, 15628869].
RYR1 has its state changed by SPHK1 [PMID 15381065, 15628869]; STIM1 [PMID 15381065, 15628869, 18439569]; TGFA [PMID 9263032, 11527950, 15381065, 15628869]; TGFB1 [PMID 15381065, 15628869, 15703175]; TNF [PMID 15381065, 15628869, 18704935, 23747339, 26609140]; TRPA1 [PMID 15381065, 15628869, 17314320, 17684094, 19507004]; TRPC1 [PMID 15381065, 15628869, 24953315]; TRPC6 [PMID 11535132, 14551041, 15381065, 15628869, 21562303]; TRPM2 [PMID 15381065, 15628869, 22036725]; TRPM7 [PMID 15381065, 15628869, 19515901]; TRPV1 [PMID 11606325, 15381065, 15628869, 16597917, 17332266, 17508023 and 1 more]; TRPV2 [PMID 15381065, 15628869]; TRPV4 [PMID 15381065, 15628869, 18355916]; TRPV5 [PMID 15381065, 15628869, 23747339]; TRPV6 [PMID 15381065, 15628869, 17292493, 19996302, 21146870, 30170189]; VEGFA [PMID 14551041, 15381065, 15628869, 30524369].
RYR1 is affected by 2,2',4,4'-Tetrabromodiphenyl ether [PMID 31675489]; 2,4,6-tribromophenol [PMID 31675489]; 4,4'-sulfonyldiphenol [PMID 31601247]; 4-chloro-m-cresol [PMID 17707769, 21485675]; 5-aza-2'-deoxycytidine [PMID 21095227]; Aflatoxin B2 alpha [PMID 30157460]; Ammothamnine [PMID 33241020]; Arsenic [PMID 32525701]; BKM120 [PMID 36139627]; CGP 52608 [PMID 28238834]; Ca ++ [PMID 15381065, 15628869]; DDE [PMID 31127943]; DDT [PMID 31127943]; Delta(9)-tetrahydrocannabinol [PMID 18454173]; N-methyl-4-phenylpyridinium [PMID 24810058]; Nor-9-carboxy-delta9-THC [PMID 30521419]; aflatoxin B1 [PMID 30157460]; atrazine [PMID 22378314]; benzo[a]pyrene [PMID 27901495, 30157460]; benzo[e]pyrene [PMID 30157460]; bisphenol A [PMID 31675489]; cadmium atom [PMID 21120746]; caffeine [PMID 11278295, 16484216, 21485675]; decabromodiphenyl ether [PMID 31675489]; dipotassium bis[mu-tartrato(4-)]diantimonate(2-) trihydrate [PMID 28713220].
RYR1 is affected by halothane [PMID 21485675]; menadione [PMID 20044591]; methapyrilene [PMID 30157460]; pesticide [PMID 29459480]; raloxifene hydrochloride [PMID 14699072]; ryanodine; silicon dioxide [PMID 25895662]; sodium arsenite [PMID 28713220, 33241020, 34032870]; sotorasib [PMID 36139627]; tamoxifen [PMID 14699072]; trametinib [PMID 36139627]; triclosan [PMID 18795164, 30510588]; vorinostat [PMID 18769122].
RYR1 is in a complex with CALM1; RORA.